A biochemical reaction

[Equation]
Protein histidine + 2-Oxoglutarate + Oxygen <=> [Protein]-(3S)-3-hydroxy-L-histidine + Succinate + CO2

[Compounds]
* Oxygen (C00007, O2)
* CO2 (C00011, CO2)
* 2-Oxoglutarate (C00026, C5H6O5)
* Succinate (C00042, C4H6O4)
* Protein histidine (C00615, C7H8N4O2R2)
* [Protein]-(3S)-3-hydroxy-L-histidine (C22519, C7H8N4O3R2)

This reaction is protein-L-histidine,2-oxoglutarate:oxygen oxidoreductase (3S-hydroxylating).
KEGG reaction R13015

[Enzymes]
* protein-L-histidine (3S)-3-hydroxylase (EC 1.14.11.79)
